MNXR169185: reaction in the MetaNetX namespace

Reaction: H(+) (MNXM1) + prostaglandin E2 (MNXM661) + glycerol (MNXM89612) = prostaglandin E2 1-glyceryl ester (MNXM733978) + H2O (WATER)
Mass and charge balanced.

The same reaction in each source database:
- Rhea 48296: prostaglandin E2 1-glyceryl ester + H2O = prostaglandin E2 + glycerol + H(+)
